Organism: Rhodopseudomonas palustris (strain BisB5)

Sub-pathway: 7,8-dihydroneopterin triphosphate from GTP
Step 1 of 1: GTP cyclohydrolase 1, gene folE (RPD_3248), UniProt Q134L7, EC 3.5.4.16
  GTP + H2O = 7,8-dihydroneopterin 3'-triphosphate + formate + H(+) [RHEA:17473]
  Evidence for the pathway: by sequence model

Pathway: 7,8-dihydroneopterin triphosphate biosynthesis (cofactor biosynthesis) in Rhodopseudomonas palustris (strain BisB5).
